3,4,5,3',4'-pentachlorobiphenyl
Xenopus tropicalis, Comparative Toxicogenomics Database, MeSH C023035

3,4,5,3',4'-pentachlorobiphenyl results in increased expression of:
- CYP1A1, CYP1B1, CYP1C1, PCNA, PTGS2, SOD1, TTR (PMID 20965207)
